A drug group

Class
- Hormonal agent
- DG01961  Prostaglandin derivative
- DG01611  Prostaglandin E1 derivative

This drug group is Alprostadil.
KEGG drug group DG00239

Members
- D00180  Alprostadil (JP19/USP/INN)  <JP/US>
- D02705  Alprostadil alfadex (JP19)  <JP>

Comment
- ATC code: C01EA01 G04BE01
